5alpha-Pregnane-3alpha,20alpha-diol
KEGG compound C18042
Also called: Allopregnane-3alpha,20alpha-diol

## Properties
- Formula: C21H36O2
- Exact mass: 320.2715
- Mol weight: 320.51

## Reactions
- 5alpha-Pregnane-3alpha,20alpha-diol + NADP+ <=> Allopregnanolone + NADPH + H+ (R08959, EC 1.1.1.149)
- 5alpha-Pregnan-20alpha-ol-3-one + NADPH + H+ <=> 5alpha-Pregnane-3alpha,20alpha-diol + NADP+ (R08960, EC 1.1.1.213)

## Pathways
- Steroid hormone biosynthesis (map00140)
- Metabolic pathways (map01100)

## Classification
- Lipids > ST  Sterol lipids > ST02 Steroids > ST0203 C21 steroids (gluco/mineralocorticoids, progestogins) and derivatives

## Cross-references
- CAS: 566-58-5
- PubChem: 96024262
- ChEBI: 81470
